NTM (Homo sapiens): relations recorded in Comparative Toxicogenomics Database
Gene-to-gene relations here were derived automatically, often by joining two papers through a shared chemical. They need not mean that one gene acts on the other.

NTM has its expression controlled by NOG [PMID 27188386]; TGFB1 [PMID 30165855].
NTM is affected by 17beta-estradiol [PMID 30165855]; 2,3,7,8-tetrachlorodibenzodioxine [PMID 22574217]; 4,4'-sulfonyldiphenol [PMID 31601247]; Arsenic [PMID 25922126, 32525701]; CGP 52608 [PMID 28238834]; N-methyl-N-nitrosourea [PMID 25922126]; S-(1,2-dichlorovinyl)-L-cysteine [PMID 35811015]; aflatoxin B1 [PMID 30157460]; all-trans-retinoic acid [PMID 21934132]; benzo[a]pyrene [PMID 27901495]; bis(2-chloroethyl) sulfide [PMID 25102026]; bisphenol A [PMID 31601247]; bisphenol F [PMID 31601247]; cadmium atom [PMID 25922126, 35301059]; cytarabine [PMID 21198554]; dexamethasone [PMID 25047013]; dorsomorphin [PMID 27188386]; ethyl methanesulfonate [PMID 23649840]; formaldehyde [PMID 23649840]; fulvestrant [PMID 31601247]; lipopolysaccharide [PMID 35811015]; methyl methanesulfonate [PMID 23649840, 26011545]; mono(2-ethylhexyl) phthalate [PMID 36695872]; paracetamol [PMID 22230336, 33387578]; progesterone [PMID 18070364].
NTM is affected by sodium arsenite [PMID 28589171]; temozolomide [PMID 31758290]; trichostatin A [PMID 24935251, 26272509, 27188386]; triclosan [PMID 30510588]; valproic acid [PMID 23179753, 24383497, 25979313, 26272509, 27188386, 28001369 and 1 more]; vorinostat [PMID 27188386].
NTM is in a complex with RORA.